An enzyme

This enzyme is Transferred to 1.14.14.40.
EC 1.14.13.124
Class: Oxidoreductases > Acting on paired donors, with incorporation or reduction of molecular oxygen > With NADH or NADPH as one donor, and incorporation of one atom of oxygen into the other donor

[Comment]
* Transferred entry: phenylalanine N-monooxygenase, now classified as EC 1.14.14.40, phenylalanine N-monooxygenase

[History]
* EC 1.14.13.124 created 2011, deleted 2017
